Ulbp1
Organism: Mus musculus

Receptors in cell-cell communication lists:
- Klrk1 (NKG2-D type II integral membrane protein): listed by Baccin 2020, CellChatDB v2; MHC-I signalling; cell-cell contact; membrane ligand; curators' verdict: not expressed; PMID 24223577, 10894171
- Klrk1+Hcst: listed by CellChatDB v2; NKG2D signalling; cell-cell contact; PMID 24223577